Organism: Homo sapiens
Source: GPCRdb, functional category of intercellular communication
Parent category: receptor

Members (14):
1. ADCYAP1R1, CALCR, CALCRL, CRHR2, GCGR, GHRHR, GIPR, GLP1R, GLP2R, PTH1R, PTH2R, SCTR, VIPR1, VIPR2

Category: class b1 secretin